MNXR194228: reaction in the MetaNetX namespace

Reaction: an N-(fatty acyl)-L-isoleucine + H2O = a fatty acid + L-isoleucine
Not balanced or not checked.

The same reaction in each source database:
- Rhea 64212: an N-(fatty acyl)-L-isoleucine + H2O = L-isoleucine + a fatty acid
